Curated chemical-gene interactions, Comparative Toxicogenomics Database
Organism: Homo sapiens

Interactions in context:
- the compound inhibits the reaction [IYD protein results in increased metabolism of Monoiodotyrosine] (PMID 33352258)

Compound: cetyl sulfate (MeSH C002211)
